Folate transport and metabolism - Homo sapiens (human)
KEGG pathway hsa04981
Organism: Homo sapiens (human) (Eukaryotes > Animals > Mammals > Primates)
Class: Organismal Systems > Digestive system

Genes:
  ST20-MTHFS (100528021): ST20-MTHFS readthrough [K01934; EC 6.3.3.2]
  ABCC5 (10057): ATP binding cassette subfamily C member 5 [K05668]
  ABCC4 (10257): ATP binding cassette subfamily C member 4 (PEL blood group) [K05673]
  MTHFS (10588): methenyltetrahydrofolate synthetase [K01934; EC 6.3.3.2]
  SLCO1B1 (10599): solute carrier organic anion transporter family member 1B1 [K05043]
  SLCO2B1 (11309): solute carrier organic anion transporter family member 2B1 [K14352]
  SLC46A1 (113235): solute carrier family 46 member 1 [K14613]
  SLCO1B3-SLCO1B7 (115072896): SLCO1B3-SLCO1B7 readthrough [K05043]
  ABCC2 (1244): ATP binding cassette subfamily C member 2 [K05666]
  DHFR (1719): dihydrofolate reductase [K00287; EC 1.5.1.3]
  DHFR2 (200895): dihydrofolate reductase 2 [K00287; EC 1.5.1.3]
  FOLH1 (2346): folate hydrolase 1 [K14592; EC 3.4.17.21]
  FOLR1 (2348): folate receptor alpha [K13649]
  FOLR2 (2350): folate receptor beta [K13649]
  FOLR3 (2352): folate receptor gamma [K13649]
  FPGS (2356): folylpolyglutamate synthase [K01930; EC 6.3.2.17]
  BHMT2 (23743): betaine--homocysteine S-methyltransferase 2 [K00547; EC 2.1.1.10]
  SLCO1B3 (28234): solute carrier organic anion transporter family member 1B3 [K05043]
  ABCC1 (4363): ATP binding cassette subfamily C member 1 (ABCC1 blood group) [K05665; EC 7.6.2.3]
  MTHFD1 (4522): methylenetetrahydrofolate dehydrogenase, cyclohydrolase and formyltetrahydrofolate synthetase 1 [K00288; EC 1.5.1.5, 3.5.4.9, 6.3.4.3]
  MTHFR (4524): methylenetetrahydrofolate reductase [K25004; EC 1.5.1.53]
  MTR (4548): 5-methyltetrahydrofolate-homocysteine methyltransferase [K00548; EC 2.1.1.13]
  BHMT (635): betaine--homocysteine S-methyltransferase [K00544; EC 2.1.1.5]
  SHMT1 (6470): serine hydroxymethyltransferase 1 [K00600; EC 2.1.2.1]
  SHMT2 (6472): serine hydroxymethyltransferase 2 [K00600; EC 2.1.2.1]
  SLC19A1 (6573): solute carrier family 19 member 1 [K14609]
  TYMS (7298): thymidylate synthetase [K00560; EC 2.1.1.45]
  ABCC3 (8714): ATP binding cassette subfamily C member 3 [K05667]
  SLC22A6 (9356): solute carrier family 22 member 6 [K08203]
  SLC22A8 (9376): solute carrier family 22 member 8 [K08205]
  ABCG2 (9429): ATP binding cassette subfamily G member 2 (JR blood group) [K05681]

Compounds on the reference map, across all species:
S-Adenosyl-L-methionine; S-Adenosyl-L-homocysteine; L-Methionine; H+; Tetrahydrofolate; Choline; 5,10-Methylenetetrahydrofolate; L-Homocysteine; Phosphatidylcholine; dTMP; dUMP; Dihydrofolate; 5-Methyltetrahydrofolate; 5,10-Methenyltetrahydrofolate; Folate; Betaine; N,N-Dimethylglycine; Methotrexate; Acetylcholine; Folinic acid

Drugs:
  Capromab pendetide (USAN); Indium In 111 capromab pendetide (USP); Iofolastat I 123 (USAN); Acapatamab (USAN); Piflufolastat F-18 (USAN); Gallium Ga 68 gozetotide (USAN); Lutetium Lu 177 vipivotide tetraxetan (USAN); Nezastomig (USAN); Flotufolastat F18 gallium (USAN); Abefolastat tesaroxetan (USAN/INN)

Related pathways:
  Pyrimidine metabolism; One carbon pool by folate; Antifolate resistance; Endocytosis; Cholinergic synapse

References:
  Alam C et al. Clinical Implications of Folate Transport in the Central Nervous System. Trends Pharmacol Sci 41:349-361 (2020) doi:10.1016/j.tips.2020.02.004
  Akiyama T et al. Folic acid inhibits 5-methyltetrahydrofolate transport across the blood-cerebrospinal fluid barrier: Clinical biochemical data from two cases. JIMD Rep 63:529-535 (2022) doi:10.1002/jmd2.12321
  Visentin M et al. The intestinal absorption of folates. Annu Rev Physiol 76:251-74 (2014) doi:10.1146/annurev-physiol-020911-153251
  Ledowsky C et al. Women Taking a Folic Acid Supplement in Countries with Mandatory Food Fortification Programs May Be Exceeding the Upper Tolerable Limit of Folic Acid:  A Systematic Review. Nutrients 14:nu14132715 (2022) doi:10.3390/nu14132715
  Zarou MM et al. Folate metabolism: a re-emerging therapeutic target in haematological cancers. Leukemia 35:1539-1551 (2021) doi:10.1038/s41375-021-01189-2
  Bekdash RA. Methyl Donors, Epigenetic Alterations, and Brain Health: Understanding the Connection. Int J Mol Sci 24:ijms24032346 (2023) doi:10.3390/ijms24032346
  Steinfeld R et al. Folate receptor alpha defect causes cerebral folate transport deficiency: a treatable neurodegenerative disorder associated with disturbed myelin metabolism. Am J Hum Genet 85:354-63 (2009) doi:10.1016/j.ajhg.2009.08.005
  Sternbach S et al. The BHMT-betaine methylation pathway epigenetically modulates oligodendrocyte maturation. PLoS One 16:e0250486 (2021) doi:10.1371/journal.pone.0250486
  Shulpekova Y et al. The Concept of Folic Acid in Health and Disease. Molecules 26:molecules26123731 (2021) doi:10.3390/molecules26123731
  Mafi S et al. Pharmacoresistant Epilepsy in Childhood: Think of the Cerebral Folate Deficiency, a Treatable Disease. Brain Sci 10:brainsci10110762 (2020) doi:10.3390/brainsci10110762
